Organism: Corynebacterium glutamicum ATCC 13032
Source: Abasy Atlas

Repressed targets (1):
- amtR (cg0986), transcription regulator AmtR: weak evidence

Regulon: glnK regulon
Regulator gene: cg2260
